Ligand: Cad88C
Organism: Drosophila melanogaster

Receptors in cell-cell communication lists:
Cad88C: listed by FlyPhoneDB2; other; high rank; annotation